Propoxur
Aedes aegypti, Comparative Toxicogenomics Database, MeSH D001074

Interactions in context:
- ACHE protein mutant form results in decreased susceptibility to Propoxur (PMID 9371089)
- GSTD1 protein affects the susceptibility to Propoxur (PMID 24593293)
